Organism: Homo sapiens

Regulation collected from pathway and interaction resources:
- Signalling regulators without a cited paper, each activates [this complex]: RIPK1+TRADD+TRAF2, RIPK1+TRADD+TRAF5, TRADD+TRAF6 [KEGG-MEDICUS]

Intercellular roles and location: intracellular

Target: MAP3K7+TAB2
Identifier: complex of O43318_Q9NYJ8